Transcriptomic analysis of the squalene and fatty acid biosynthesis pathways in Thraustochytrium sp
Salinity Modulates Carbon Flux to Promote Squalene and PUFA Biosynthesis in the Marine Protist Thraustochytrium. Yuetong Zhao, et al. Mar Drugs. 2025 Sep;23(9). PMC12472049, F5

Transcriptomic analysis of the squalene and fatty acid biosynthesis pathways in Thraustochytrium sp. ATCC 26185. For each enzyme, the rectangle on the left represents the NS144 vs. LS144 comparison group, while the circle on the right indicates the HS144 vs. LS144 group

Possible Homo sapiens genes, matched automatically to the figure's text: MVK, FAS, HADH
